L-isoleucine biosynthesis in Bifidobacterium animalis subsp. lactis (strain AD011)

Class: Amino-acid biosynthesis

Sub-pathway: L-isoleucine from 2-oxobutanoate
Step 2 of 4: Ketol-acid reductoisomerase (NADP(+)), gene ilvC (BLA_0138), UniProt B8DVE0, EC 1.1.1.86
  (2R)-2,3-dihydroxy-3-methylbutanoate + NADP(+) = (2S)-2-acetolactate + NADPH + H(+) [RHEA:22068]
  (2R,3R)-2,3-dihydroxy-3-methylpentanoate + NADP(+) = (S)-2-ethyl-2-hydroxy-3-oxobutanoate + NADPH + H(+) [RHEA:13493]
  Cofactors: Mg(2+)
  Evidence for the pathway: by sequence model
